Pathway figure: Drug targets on the TGFB signaling pathway
Paper: Targeting TGF-β Signaling for Therapeutic Gain. Rosemary J. Akhurst. Cold Spring Harb Perspect Biol. 2017 Oct;9(10):a022301. PMC5630004, F2
Automatic matches of the figure's words to Homo sapiens gene names (unchecked): SMAD3, SMAD4, TF

Caption: Drug targets on the TGF-β signaling pathway. The figure indicates molecular targets during the synthesis, activation, and signaling of TGF-β to which drugs have been raised. Molecular targets and processes are shown in boxes.
